Reaction: NADH + H(+) + morphinone = morphine + NAD(+)
Mass and charge balanced.

The same reaction in each source database:
- KEGG: Morphine + NAD+ <=> Morphinone + NADH + H+
- Rhea: morphine + NAD(+) = morphinone + NADH + H(+)
- SABIO-RK: NAD+ + Morphine = NADH + H+ + Morphinone
- ModelSEED: NAD + Morphine = NADH + H+ + Morphinone

Names: morphine:NAD+ 6-oxidoreductase; R03591; morphine 6-dehydrogenase; morphine:NAD(P)+ 6-oxidoreductase; naloxone reductase; reductase, naloxone
EC numbers: 1.1.1.218 (morphine 6-dehydrogenase)
Source identifiers: KEGG R03591, Rhea 14317, SABIO-RK 3374, ModelSEED rxn02565
MetaNetX MNXR148249
